Curated chemical-gene interactions, Comparative Toxicogenomics Database (part 11 of 21)
Organism: Rattus norvegicus

- [the compound results in increased abundance of Cadmium] which results in decreased expression of NOVA1 mRNA (PMID 39012411)
- [the compound results in increased abundance of Cadmium] which results in increased expression of NOX1 mRNA (PMID 34558789)
- [the compound results in increased abundance of Cadmium] which results in increased expression of NPBWR1 mRNA (PMID 39012411)
- [the compound results in increased abundance of Cadmium] which results in increased expression of NPPB mRNA (PMID 39012411)
- [the compound results in increased abundance of Cadmium] which results in increased expression of NPTX2 mRNA (PMID 39012411)
- [the compound results in increased abundance of Cadmium] which results in increased expression of NPY mRNA (PMID 39012411)
- 11-fluoro-7-(14,14,15,15-pentafluoro-6-methyl-10-thia-6-azapentadecyl)estra-1,3-5(10)-triene-3,17-diol inhibits the reaction [the compound results in decreased expression of NQO1 mRNA] (PMID 23135549)
- 3,3',4,5'-tetrahydroxystilbene inhibits the reaction [the compound results in decreased expression of NQO1 mRNA] (PMID 31496657)
- 3,3',4,5'-tetrahydroxystilbene inhibits the reaction [the compound results in decreased expression of NQO1 protein] (PMID 31496657)
- brusatol inhibits the reaction [[the compound results in increased abundance of Cadmium] which results in increased expression of NQO1 protein] (PMID 34695510)
- the compound inhibits the reaction [Ethinyl Estradiol results in decreased expression of NQO1 mRNA] (PMID 23135549)
- [the compound results in increased abundance of Cadmium] which results in decreased expression of NQO1 mRNA (PMID 32781062)
- [the compound results in increased abundance of Cadmium] which results in increased expression of NQO1 mRNA (PMID 30696534, 34695510)
- [the compound results in increased abundance of Cadmium] which results in increased expression of NQO1 protein (PMID 34695510)
- Ethinyl Estradiol inhibits the reaction [the compound results in decreased expression of NQO1 mRNA] (PMID 23135549)
- wogonin inhibits the reaction [[the compound results in increased abundance of Cadmium] which results in decreased expression of NQO1 mRNA] (PMID 32781062)
- [the compound results in increased abundance of Cadmium] which results in increased expression of NR1D2 mRNA (PMID 39012411)
- [the compound results in increased abundance of Cadmium] which affects the expression of NR5A1 mRNA (PMID 31654709, 32497815)
- [the compound results in increased abundance of Cadmium] which results in decreased expression of NR5A1 protein (PMID 31654709, 32497815)
- [the compound results in increased abundance of Cadmium] which results in increased expression of NRAP mRNA (PMID 39012411)
- Acetylcysteine inhibits the reaction [the compound results in decreased expression of NRF1 mRNA] (PMID 36493885)
- [the compound results in increased abundance of Cadmium] which results in decreased expression of NSG1 mRNA (PMID 39012411)
- [the compound results in increased abundance of Cadmium] which results in increased expression of NSMAF mRNA (PMID 39012411)
- [the compound results in increased abundance of Cadmium] which results in increased expression of NTM mRNA (PMID 39012411)
- Curcumin inhibits the reaction [the compound results in increased export of NTN1 protein] (PMID 29421648)
- [the compound results in increased abundance of Cadmium] which results in decreased expression of NTN4 mRNA (PMID 39012411)
- [the compound results in increased abundance of Cadmium] which results in increased expression of NUDT9 mRNA (PMID 39012411)
- [the compound results in increased abundance of Cadmium] which results in decreased expression of NUFIP2 mRNA (PMID 39012411)
- [the compound results in increased abundance of Cadmium] which results in decreased expression of OAT mRNA (PMID 39012411)
- the compound results in decreased expression of and affects the localization of OCLN protein (PMID 36928142)
- [the compound results in increased abundance of Cadmium] which results in decreased expression of OCLN mRNA (PMID 31390532)
- [the compound results in increased abundance of Cadmium] which results in decreased expression of OCLN protein (PMID 31390532)
- Chlorogenic Acid inhibits the reaction [[the compound results in increased abundance of Cadmium] which results in decreased expression of OCLN mRNA] (PMID 31390532)
- Chlorogenic Acid inhibits the reaction [[the compound results in increased abundance of Cadmium] which results in decreased expression of OCLN protein] (PMID 31390532)
- doramapimod inhibits the reaction [the compound results in decreased expression of OCLN protein] (PMID 36928142)
- N(6),N(6)-dimethyladenine promotes the reaction [the compound results in decreased expression of OCLN protein] (PMID 15618353)
- [the compound results in increased abundance of Cadmium] which results in increased expression of and results in increased activity of OGA protein (PMID 38712533)
- [the compound results in increased abundance of Cadmium] which results in decreased expression of OLFML3 mRNA (PMID 39012411)
- [the compound results in increased abundance of Cadmium] which results in increased expression of OLR145 mRNA (PMID 39012411)
- [the compound results in increased abundance of Cadmium] which results in decreased expression of OPHN1 mRNA (PMID 39012411)
- [the compound results in increased abundance of Cadmium] which results in decreased expression of OPRM1 mRNA (PMID 39012411)
- [the compound results in increased abundance of Cadmium] which results in increased expression of OR10S1 mRNA (PMID 39012411)
- [the compound results in increased abundance of Cadmium] which results in decreased expression of OR12K5 mRNA (PMID 39012411)
- [the compound results in increased abundance of Cadmium] which results in increased expression of OR1N1B mRNA (PMID 39012411)
- [the compound results in increased abundance of Cadmium] which results in increased expression of OR2AK4E mRNA (PMID 39012411)
- [the compound results in increased abundance of Cadmium] which results in increased expression of OR2B11 mRNA (PMID 39012411)
- [the compound results in increased abundance of Cadmium] which results in increased expression of OR3A1 mRNA (PMID 39012411)
- [the compound results in increased abundance of Cadmium] which results in decreased expression of OR4C11 mRNA (PMID 39012411)
- [the compound results in increased abundance of Cadmium] which results in decreased expression of OR4C12 mRNA (PMID 39012411)
- [the compound results in increased abundance of Cadmium] which results in increased expression of OR4C15B mRNA (PMID 39012411)
- [the compound results in increased abundance of Cadmium] which results in decreased expression of OR4P7 mRNA (PMID 39012411)
- [the compound results in increased abundance of Cadmium] which results in increased expression of OR52K1 mRNA (PMID 39012411)
- [the compound results in increased abundance of Cadmium] which results in decreased expression of OR52N1 mRNA (PMID 39012411)
- [the compound results in increased abundance of Cadmium] which results in decreased expression of OR52S1 mRNA (PMID 39012411)
- [the compound results in increased abundance of Cadmium] which results in increased expression of OR5H17C mRNA (PMID 39012411)
- [the compound results in increased abundance of Cadmium] which results in decreased expression of OR5M10B mRNA (PMID 39012411)
- [the compound results in increased abundance of Cadmium] which results in increased expression of OR6B1 mRNA (PMID 39012411)
- [the compound results in increased abundance of Cadmium] which results in increased expression of OR6D13C mRNA (PMID 39012411)
- [the compound results in increased abundance of Cadmium] which results in decreased expression of OR6D14 mRNA (PMID 39012411)
- [the compound results in increased abundance of Cadmium] which results in decreased expression of OR7D11 mRNA (PMID 39012411)
- [the compound results in increased abundance of Cadmium] which results in increased expression of OR8H6 mRNA (PMID 39012411)
- [the compound results in increased abundance of Cadmium] which results in increased expression of OR8K22 mRNA (PMID 39012411)
- [the compound results in increased abundance of Cadmium] which results in increased expression of OR8S2 mRNA (PMID 39012411)
- [the compound results in increased abundance of Cadmium] which results in increased expression of OR9E1 mRNA (PMID 39012411)
- [the compound results in increased abundance of Cadmium] which results in increased expression of OR9S23B mRNA (PMID 39012411)
- [the compound results in increased abundance of Cadmium] which results in decreased expression of ORAI1 mRNA (PMID 39012411)
- [the compound results in increased abundance of Cadmium] which results in decreased expression of ORMDL3 mRNA (PMID 39012411)
- [the compound results in increased abundance of Cadmium] which results in increased expression of OTOS mRNA (PMID 39012411)
- [the compound results in increased abundance of Cadmium] which results in decreased expression of OXCT1 mRNA (PMID 39012411)
- the compound affects the reaction [Adenosine Triphosphate results in increased activity of P2RX2 protein] (PMID 16190872)
- [the compound results in increased abundance of Cadmium] which results in increased expression of P2RY6 mRNA (PMID 39012411)
- [the compound results in increased abundance of Cadmium] which results in decreased expression of PAK3 mRNA (PMID 39012411)
- [the compound results in increased abundance of Cadmium] which results in decreased expression of PAN2 mRNA (PMID 39012411)
- [the compound results in increased abundance of Cadmium] which results in decreased expression of PAPOLA mRNA (PMID 39012411)
- SIRT1 protein inhibits the reaction [the compound results in increased expression of PARK protein] (PMID 37451666)
- [the compound results in increased abundance of Cadmium] which results in increased expression of PARM1 mRNA (PMID 39012411)
- 1,2-bis(2-aminophenoxy)ethane N,N,N',N'-tetraacetic acid acetoxymethyl ester inhibits the reaction [the compound results in increased cleavage of PARP1 protein] (PMID 21544200)
- 2-chloro-5-nitrobenzanilide inhibits the reaction [the compound results in increased expression of and results in increased cleavage of PARP1 protein] (PMID 28283887)
- 2-chloro-5-nitrobenzanilide inhibits the reaction [the compound results in increased expression of PARP1 mRNA] (PMID 28283887)
- 2-chloro-5-nitrobenzanilide inhibits the reaction [[lead acetate co-treated with the compound] results in increased expression of PARP1 mRNA] (PMID 28283887)
- 2-chloro-5-nitrobenzanilide inhibits the reaction [[lead acetate co-treated with the compound] results in increased expression of PARP1 protein] (PMID 28283887)
- 2-chloro-5-nitrobenzanilide inhibits the reaction [[sodium arsenite co-treated with the compound] results in increased expression of PARP1 mRNA] (PMID 28283887)
- 2-chloro-5-nitrobenzanilide inhibits the reaction [[sodium arsenite co-treated with the compound] results in increased expression of PARP1 protein] (PMID 28283887)
- 2-chloro-5-nitrobenzanilide inhibits the reaction [[sodium arsenite co-treated with lead acetate co-treated with the compound] results in increased expression of and results in increased cleavage of PARP1 protein] (PMID 28283887)
- 2-chloro-5-nitrobenzanilide inhibits the reaction [[sodium arsenite co-treated with lead acetate co-treated with the compound] results in increased expression of PARP1 mRNA] (PMID 28283887)
- 2-chloro-5-nitrobenzanilide inhibits the reaction [[sodium arsenite co-treated with lead acetate co-treated with the compound] results in increased expression of PARP1 protein] (PMID 28283887)
- 3-aminobenzamide inhibits the reaction [[sodium arsenite co-treated with lead acetate co-treated with the compound] results in increased cleavage of PARP1 protein] (PMID 28283887)
- Acetylcysteine inhibits the reaction [the compound results in increased cleavage of and results in increased activity of PARP1 protein] (PMID 18703135)
- Acetylcysteine inhibits the reaction [the compound results in increased cleavage of PARP1 protein] (PMID 23405080)
- AKT activator SC79 inhibits the reaction [gamma-glutamylcysteine inhibits the reaction [[the compound results in increased abundance of Cadmium] which results in increased cleavage of PARP1 protein]] (PMID 34767868)
- Anisomycin inhibits the reaction [gamma-glutamylcysteine inhibits the reaction [[the compound results in increased abundance of Cadmium] which results in increased cleavage of PARP1 protein]] (PMID 34767868)
- the compound inhibits the reaction [lead acetate results in increased cleavage of PARP1 protein] (PMID 28283887)
- the compound inhibits the reaction [sodium arsenite results in increased cleavage of PARP1 protein] (PMID 28283887)
- [the compound results in increased abundance of Cadmium] which results in increased cleavage of PARP1 protein (PMID 30794693, 34767868)
- the compound results in increased cleavage of and results in increased activity of PARP1 protein (PMID 18703135)
- the compound results in increased expression of and results in increased cleavage of PARP1 protein (PMID 28283887)
- CR8 compound analog inhibits the reaction [[sodium arsenite co-treated with the compound co-treated with lead acetate] results in increased expression of PARP1 protein] (PMID 28283887)
- Egtazic Acid inhibits the reaction [the compound results in increased cleavage of PARP1 protein] (PMID 21544200)
- gamma-glutamylcysteine inhibits the reaction [[the compound results in increased abundance of Cadmium] which results in increased cleavage of PARP1 protein] (PMID 34767868)
- [lead acetate co-treated with the compound] results in increased expression of and results in increased cleavage of PARP1 protein (PMID 28283887)
- [lead acetate co-treated with the compound] results in increased expression of PARP1 mRNA (PMID 28283887)
- N-(2-cyclohexyloxy-4-nitrophenyl)methanesulfonamide inhibits the reaction [[the compound results in increased abundance of Cadmium] which results in increased cleavage of PARP1 protein] (PMID 30794693)
- N-(N-(3,5-difluorophenacetyl)alanyl)phenylglycine tert-butyl ester inhibits the reaction [[the compound results in increased abundance of Cadmium] which results in increased cleavage of PARP1 protein] (PMID 30794693)
- PPARG protein affects the reaction [the compound results in increased cleavage of PARP1 protein] (PMID 28283887)
- PPARG protein affects the reaction [[sodium arsenite co-treated with lead acetate co-treated with the compound] results in increased expression of and results in increased cleavage of PARP1 protein] (PMID 28283887)
- pyrazolanthrone inhibits the reaction [the compound results in increased cleavage of PARP1 protein] (PMID 23405080)
- pyrazolanthrone inhibits the reaction [[sodium arsenite co-treated with the compound co-treated with lead acetate] results in increased expression of PARP1 protein] (PMID 28283887)
- [sodium arsenite co-treated with the compound] results in increased expression of and results in increased cleavage of PARP1 protein (PMID 28283887)
- [sodium arsenite co-treated with the compound] results in increased expression of PARP1 mRNA (PMID 28283887)
- [sodium arsenite co-treated with lead acetate co-treated with the compound] results in increased expression of and results in increased cleavage of PARP1 protein (PMID 28283887)
- [sodium arsenite co-treated with lead acetate co-treated with the compound] results in increased expression of PARP1 mRNA (PMID 28283887)
- Trifluoperazine inhibits the reaction [the compound results in increased cleavage of PARP1 protein] (PMID 21544200)
- [the compound results in increased abundance of Cadmium] which results in decreased expression of PARPBP mRNA (PMID 39012411)
- [the compound results in increased abundance of Cadmium] which results in decreased expression of PARVA mRNA (PMID 39012411)
- [the compound results in increased abundance of Cadmium] which results in increased expression of PBSN mRNA (PMID 39012411)
- Cyproterone Acetate inhibits the reaction [the compound results in increased expression of PBSN mRNA] (PMID 11751618)
- [the compound results in increased abundance of Cadmium] which results in decreased expression of PCBP4 mRNA (PMID 39012411)
- [the compound results in increased abundance of Cadmium] which results in increased expression of PCID2 mRNA (PMID 39012411)
- [the compound co-treated with zinc chloride] results in increased expression of PCNA protein (PMID 15602745)
- [the compound results in increased abundance of Cadmium] which results in decreased expression of PCOLCE mRNA (PMID 39012411)
- [the compound results in increased abundance of Cadmium] which results in decreased expression of PDE10A mRNA (PMID 39012411)
- [the compound results in increased abundance of Cadmium] which results in decreased expression of PDGFD mRNA (PMID 39012411)
- [the compound results in increased abundance of Cadmium] which results in increased expression of PDGFRA mRNA (PMID 39012411)
- [the compound results in increased abundance of Cadmium] which results in decreased expression of PDGFRL mRNA (PMID 39012411)
- [the compound results in increased abundance of Cadmium] which results in decreased expression of PDIA3 mRNA (PMID 39012411)
- [the compound results in increased abundance of Cadmium] which results in increased expression of PDIA6 mRNA (PMID 39012411)
- [the compound results in increased abundance of Cadmium] which results in increased expression of PDLIM3 mRNA (PMID 39012411)
- [the compound results in increased abundance of Cadmium] which results in increased expression of PDLIM5 mRNA (PMID 39012411)
- [the compound results in increased abundance of Cadmium] which results in decreased expression of PDS5B mRNA (PMID 39012411)
- [the compound results in increased abundance of Cadmium] which results in increased expression of PDX1 mRNA (PMID 39012411)
- [the compound results in increased abundance of Cadmium] which results in decreased expression of PDZD8 mRNA (PMID 39012411)
- [the compound results in increased abundance of Cadmium] which results in decreased expression of PENK mRNA (PMID 39012411)
- Melatonin affects the reaction [the compound affects the expression of PER1] (PMID 23085516)
- Melatonin inhibits the reaction [the compound affects the expression of PER1 mRNA] (PMID 21442002)
- Melatonin inhibits the reaction [the compound results in decreased expression of PER1 mRNA] (PMID 17590544)
- Melatonin inhibits the reaction [the compound results in decreased expression of PER2 mRNA] (PMID 17590544)
- [the compound results in increased abundance of Cadmium] which results in decreased expression of PFN1 protein (PMID 35121256)
- 11-fluoro-7-(14,14,15,15-pentafluoro-6-methyl-10-thia-6-azapentadecyl)estra-1,3-5(10)-triene-3,17-diol inhibits the reaction [the compound results in increased expression of PGR protein] (PMID 22127542)
- Fulvestrant inhibits the reaction [the compound results in increased expression of PGR mRNA] (PMID 12858169)
- [the compound results in increased abundance of Cadmium] which results in increased expression of PHOX2A mRNA (PMID 39012411)
- [the compound results in increased abundance of Cadmium] which results in decreased expression of PIK3CD mRNA (PMID 39012411)
- [the compound results in increased abundance of Cadmium] which results in decreased expression of PIK3R3 mRNA (PMID 39012411)
- SIRT1 protein inhibits the reaction [the compound results in increased expression of PINK1 protein] (PMID 37451666)
- [the compound results in increased abundance of Cadmium] which results in increased expression of PIWIL2 mRNA (PMID 39012411)
- [the compound results in increased abundance of Cadmium] which results in decreased expression of PJA2 mRNA (PMID 39012411)
- [the compound results in increased abundance of Cadmium] which results in decreased expression of PKIB mRNA (PMID 39012411)
- [the compound results in increased abundance of Cadmium] which results in decreased expression of PLA2G15 mRNA (PMID 39012411)
- [the compound results in increased abundance of Cadmium] which results in increased expression of PLAC1 mRNA (PMID 39012411)
- [the compound results in increased abundance of Cadmium] which results in increased expression of PLAGL1 mRNA (PMID 39012411)
- [the compound results in increased abundance of Cadmium] which results in increased expression of PLAUR mRNA (PMID 39012411)
- [the compound results in increased abundance of Cadmium] which results in decreased expression of PLCB4 mRNA (PMID 39012411)
- [the compound results in increased abundance of Cadmium] which results in increased expression of PLCD4 mRNA (PMID 39012411)
- [the compound results in increased abundance of Cadmium] which results in increased expression of PLEK2 mRNA (PMID 39012411)
- [the compound results in increased abundance of Cadmium] which results in decreased expression of PLEKHO1 mRNA (PMID 39012411)
- [sodium arsenite co-treated with lead acetate co-treated with the compound] affects the expression of PLP1 protein (PMID 23680456)
- [the compound results in increased abundance of Cadmium] which results in decreased expression of PLS3 mRNA (PMID 39012411)
- [the compound results in increased abundance of Cadmium] which results in decreased expression of PLSCR2 mRNA (PMID 39012411)
- [the compound results in increased abundance of Cadmium] which results in increased expression of PMAIP1 protein (PMID 33031904)
- pifithrin inhibits the reaction [[the compound results in increased abundance of Cadmium] which results in increased expression of PMAIP1 protein] (PMID 33031904)
- [the compound co-treated with diallyl disulfide] results in decreased expression of PMP22 mRNA (PMID 31077537)
- [the compound results in increased abundance of Cadmium] which results in decreased expression of POLB mRNA (PMID 39012411)
- [the compound results in increased abundance of Cadmium] which results in decreased expression of POPDC2 mRNA (PMID 39012411)
- [sodium arsenite co-treated with lead acetate co-treated with the compound] results in decreased expression of POU4F2 protein (PMID 23680456)
- [the compound co-treated with sodium arsenite] results in increased expression of PPARG protein (PMID 28283887)
- CR8 compound analog inhibits the reaction [[sodium arsenite co-treated with the compound co-treated with lead acetate] results in increased expression of PPARG protein] (PMID 28283887)
- CR8 compound inhibits the reaction [[sodium arsenite co-treated with lead acetate co-treated with the compound] results in increased phosphorylation of PPARG protein] (PMID 24481447)
- [lead acetate co-treated with the compound] results in increased expression of PPARG protein (PMID 28283887)
- [lead acetate co-treated with sodium arsenite co-treated with the compound] results in increased expression of PPARG protein (PMID 28283887)
- pyrazolanthrone inhibits the reaction [[sodium arsenite co-treated with the compound co-treated with lead acetate] results in increased expression of PPARG protein] (PMID 28283887)
- [sodium arsenite co-treated with lead acetate co-treated with the compound] results in increased phosphorylation of and results in increased activity of PPARG protein (PMID 24481447)
- T 0070907 inhibits the reaction [[sodium arsenite co-treated with lead acetate co-treated with the compound] results in decreased expression of PPARG protein] (PMID 24481447)
- T 0070907 inhibits the reaction [[sodium arsenite co-treated with lead acetate co-treated with the compound] results in increased phosphorylation of PPARG protein] (PMID 24481447)
- Acetylcysteine inhibits the reaction [the compound results in decreased expression of PPARGC1A mRNA] (PMID 36493885)
- Acetylcysteine inhibits the reaction [the compound results in decreased expression of PPARGC1A protein] (PMID 36493885)
- [the compound results in increased abundance of Cadmium] which results in decreased expression of PPARGC1A protein (PMID 38841432)
- [the compound results in increased abundance of Cadmium] which results in increased expression of PPARGC1A protein (PMID 38712533)
- Curcumin inhibits the reaction [[the compound results in increased abundance of Cadmium] which results in decreased expression of PPARGC1A protein] (PMID 38841432)
- Resveratrol inhibits the reaction [the compound results in decreased expression of PPARGC1A protein] (PMID 36493885)
- Acetylcysteine inhibits the reaction [the compound results in decreased expression of PPARGC1B mRNA] (PMID 36493885)
- Acetylcysteine inhibits the reaction [the compound results in decreased expression of PPARGC1B protein] (PMID 36493885)
- Resveratrol inhibits the reaction [the compound results in decreased expression of PPARGC1B protein] (PMID 36493885)
- [the compound results in increased abundance of Cadmium] which results in decreased expression of PPEF1 mRNA (PMID 39012411)
- [the compound results in increased abundance of Cadmium] which results in decreased expression of PPIC mRNA (PMID 39012411)
- [the compound results in increased abundance of Cadmium] which results in increased expression of PPP1R18 mRNA (PMID 39012411)
- [the compound results in increased abundance of Cadmium] which results in increased expression of PPP1R3C mRNA (PMID 39012411)
- [the compound results in increased abundance of Cadmium] which results in decreased expression of PPP1R8 mRNA (PMID 39012411)
- Acetylcysteine inhibits the reaction [the compound results in decreased methylation of and results in increased phosphorylation of PPP2CA protein] (PMID 18703135)
- the compound results in decreased methylation of and results in increased phosphorylation of PPP2CA protein (PMID 18703135)
- the compound results in increased phosphorylation of and results in decreased methylation of PPP2CA protein (PMID 26046303)
- Sirolimus inhibits the reaction [the compound results in increased phosphorylation of and results in decreased methylation of PPP2CA protein] (PMID 26046303)
- Acetylcysteine inhibits the reaction [the compound results in decreased expression of PPP2R1B protein] (PMID 18703135)
- [the compound co-treated with diallyl disulfide] results in decreased expression of PPP3CA mRNA (PMID 31077537)
- Acetylcysteine inhibits the reaction [the compound results in decreased expression of PPP5C protein] (PMID 18703135)
- [the compound results in increased abundance of Cadmium] which results in increased expression of PPP6R3 mRNA (PMID 39012411)
- [the compound results in increased abundance of Cadmium] which results in decreased expression of PPTC7 mRNA (PMID 39012411)
- Acetylcysteine inhibits the reaction [the compound results in decreased phosphorylation of PRKAA1 protein] (PMID 21195169)
- AICA ribonucleotide inhibits the reaction [the compound results in decreased phosphorylation of PRKAA1 protein] (PMID 21195169)
- [the compound results in increased abundance of Cadmium] which results in increased expression of PRKAA1 mRNA (PMID 39012411)
- Sirolimus inhibits the reaction [the compound results in decreased phosphorylation of PRKAA1 protein] (PMID 21195169)
- [the compound results in increased abundance of Cadmium] which results in decreased expression of PRKAA2 mRNA (PMID 39012411)
- Quercetin inhibits the reaction [the compound results in decreased expression of PRKCB protein] (PMID 27389774)
- the compound results in increased expression of and results in increased secretion of PRL protein (PMID 24236210)
- Fulvestrant inhibits the reaction [the compound results in increased expression of PRL mRNA] (PMID 24236210)
- Melatonin inhibits the reaction [the compound affects the expression of PRL] (PMID 23085516)
- Melatonin inhibits the reaction [the compound affects the expression of PRL mRNA] (PMID 23085516)
- Melatonin inhibits the reaction [the compound affects the expression of PRL protein] (PMID 23085516)
- [the compound results in increased abundance of Cadmium] which results in increased expression of PRL3D1 mRNA (PMID 39012411)
- [the compound results in increased abundance of Cadmium] which results in decreased expression of PRND mRNA (PMID 39012411)
- [the compound results in increased abundance of Cadmium] which results in increased expression of PROK1 mRNA (PMID 39012411)
- [the compound results in increased abundance of Cadmium] which results in increased expression of PROM2 mRNA (PMID 39012411)
- [the compound results in increased abundance of Cadmium] which results in decreased expression of PROSER1 mRNA (PMID 39012411)
- [the compound results in increased abundance of Cadmium] which results in increased expression of PROX1 mRNA (PMID 39012411)
- [the compound results in increased abundance of Cadmium] which results in decreased expression of PRP25L1 mRNA (PMID 39012411)
- [the compound results in increased abundance of Cadmium] which results in increased expression of PRPH mRNA (PMID 39012411)
- [the compound results in increased abundance of Cadmium] which results in decreased expression of PRR5 mRNA (PMID 39012411)
- [the compound results in increased abundance of Cadmium] which results in decreased expression of PRSS21 mRNA (PMID 39012411)
- [the compound results in increased abundance of Cadmium] which results in increased expression of PRSS22 mRNA (PMID 39012411)
- [the compound results in increased abundance of Cadmium] which results in increased expression of PRSS30 mRNA (PMID 39012411)
- [the compound results in increased abundance of Cadmium] which results in decreased expression of PRSS32 mRNA (PMID 39012411)
- [the compound results in increased abundance of Cadmium] which results in increased expression of PSMD11 mRNA (PMID 39012411)
- Acetylcysteine inhibits the reaction [the compound results in decreased expression of PTEN protein] (PMID 21195169)
- celastrol inhibits the reaction [the compound results in decreased expression of PTEN protein] (PMID 24111524)

Compound: Cadmium Chloride (MeSH D019256)
